Organism: Homo sapiens
Source: TRRUST v2
Content: regulatory links found by sentence-based text mining and checked by hand

Repressed targets (1):
- TCF4 (transcription factor 4): PMID 21908606

Targets, direction not stated (1):
- SLC13A4 (solute carrier family 13 member 4): PMID 23485456

Transcription factor: ZIC2 (Zic family zinc finger 2)
